Candidate Homo sapiens genes, from OCR of the figure and alias matching: PREP, APP, ADA, OMP

Caption: Differentially expressed proteins and metabolites KEGG annotation and visual analysis in the purine metabolism pathway.
Paper: Integrating proteomics and metabolomics to elucidate the molecular network regulating of inosine monophosphate-specific deposition in Jingyuan chicken. Zengwen Huang, et al. Poult Sci. 2023 Dec;102(12):103118. PMC10590753, F11
Pathway figure: Differentially expressed proteins and metabolites KEGG annotation and visual analysis in the purine metabolism pathway
